methylglutamate dehydrogenase subunit A
KEGG ortholog K22084
Symbol: mgdA
EC: 1.5.99.5

[Reactions catalysed]
- N-Methyl-L-glutamate + Acceptor + H2O <=> L-Glutamate + Formaldehyde + Reduced acceptor (R00609)

[Pathways]
- Methane metabolism (map00680)
- Metabolic pathways (map01100)
- Microbial metabolism in diverse environments (map01120)

[Functional classification]
- Enzymes > 1. Oxidoreductases > 1.5  Acting on the CH-NH group of donors > 1.5.99  With unknown physiological acceptors > 1.5.99.5  methylglutamate dehydrogenase

[Cross-references]
- COG: COG0665
- GO: 0050099

[References]
- Gruffaz C et al. Genes of the N-methylglutamate pathway are essential for growth of Methylobacterium extorquens DM4 with monomethylamine. Appl Environ Microbiol 80:3541-50 (2014) PMID:24682302
